Pathway: riboflavin biosynthesis
Organism: Helicobacter acinonychis (strain Sheeba)

Class: Cofactor biosynthesis

Sub-pathway: 5-amino-6-(D-ribitylamino)uracil from GTP
Step 1 of 4: GTP cyclohydrolase-2, gene ribA (Hac_0920), UniProt Q17XC9, EC 3.5.4.25
  GTP + 4 H2O = 2,5-diamino-6-hydroxy-4-(5-phosphoribosylamino)-pyrimidine + formate + 2 phosphate + 3 H(+) [RHEA:23704]
  Cofactors: Zn(2+)
  Evidence for the pathway: by sequence model

Sub-pathway: riboflavin from 2-hydroxy-3-oxobutyl phosphate and 5-amino-6-(D-ribitylamino)uracil
Step 1 of 2: 6,7-dimethyl-8-ribityllumazine synthase, gene ribH (Hac_0255), UniProt Q17Z25, EC 2.5.1.78
  (2S)-2-hydroxy-3-oxobutyl phosphate + 5-amino-6-(D-ribitylamino)uracil = 6,7-dimethyl-8-(1-D-ribityl)lumazine + phosphate + 2 H2O + H(+) [RHEA:26152]
  Function: Catalyzes the formation of 6,7-dimethyl-8-ribityllumazine by condensation of 5-amino-6-(D-ribitylamino)uracil with 3,4-dihydroxy-2-butanone 4-phosphate. This is the penultimate step in the biosynthesis of riboflavin.
  Evidence for the pathway: by sequence model
